1-O-sinapoyl-beta-D-glucose:delphinidin-3-O-beta-D-glucoside 5-O-beta-D-glucosyltransferase
KEGG reaction R10299

## Equation
Delphinidin 3-O-glucoside + 1-O-Sinapoyl-beta-D-glucose <=> Delphinidin 3,5-diglucoside + Sinapate

## Compounds
  Sinapate (C00482, C11H12O5)
  1-O-Sinapoyl-beta-D-glucose (C01175, C17H22O10)
  Delphinidin 3-O-glucoside (C12138, C21H21O12)
  Delphinidin 3,5-diglucoside (C16312, C27H31O17)

## Substrate-product pairs
  Delphinidin 3-O-glucoside / Delphinidin 3,5-diglucoside (RC00171)
  Sinapate / 1-O-Sinapoyl-beta-D-glucose (RC00523)

## Pathways
  Anthocyanin biosynthesis (map00942)
  Biosynthesis of secondary metabolites (map01110)

## Enzymes
  cyanidin 3-O-glucoside 5-O-glucosyltransferase (acyl-glucose) (EC 2.4.1.299)

## Orthologs
  cyanidin 3-O-glucoside 5-O-glucosyltransferase (acyl-glucose) (AA5GT, K17194)
